Metformin activity in cancer: tumor microenvironment and tumor cell-intrinsic mechanisms
Revisiting potential role of metformin in the circRNA-miRNA-mRNA axis: translational medicine perspectives in gastrointestinal cancer. Juan A. Godoy, et al. Discov Oncol. 2026 Dec;17(NA). PMC13172205, F2

Metformin activity in cancer: tumor microenvironment and tumor cell-intrinsic mechanisms. A Effects of metformin on the tumor microenvironment. Metformin reduces insulin- and IGF-1-driven oncogenic signaling and modulates the immune landscape by decreasing the abundance and suppressive activity of myeloid-derived suppressor cells (MDSCs) and regulatory T cells (Tregs). These changes contribute to the attenuation of tumor-promoting inflammation, angiogenesis, and immune evasion. B Tumor cell-intrinsic mechanisms of metformin action. Following cellular uptake, metformin induces energetic stress by increasing the AMP/ATP ratio, leading to the activation OCT1 is essential for metformin uptake and may influence the therapeutic response of the LKB1-AMPKα axis. Activated AMPK inhibits mTOR signaling through TSC1/2-dependent and-independent mechanisms, resulting in reduced protein synthesis, lipogenesis, and gluconeogenesis. In parallel, metformin attenuates insulin- and IGF-1-mediated activation of the PI3K/AKT/mTOR pathway. Together, these effects suppress cell growth and proliferation and promote metabolic reprogramming, which is unfavorable for tumor progression

Automatic matches of the figure's words to Homo sapiens gene names (unchecked): IGF1, MTOR, MSC
